pyruvate decarboxylation to acetyl CoA
Organism: Saccharomyces cerevisiae S288C
Type: Gene Ontology causal activity model
Gene products: LAT1, LPD1, PDA1, PDB1

Activities in causal order:
1. dihydrolipoyl dehydrogenase (NADH) activity, enabled by LPD1 [automatically integrated combinatorial: GO_REF:0000123]
   NAD(1-) + Enzyme N6-(dihydrolipoyl)lysine => hydron + NADH(2-) + Enzyme N6-(lipoyl)lysine [GO_REF:0000123]
   occurs in: cytosol [GO_REF:0000123]
   part of: pyruvate decarboxylation to acetyl-CoA [GO_REF:0000123]
   provides input for step 3 (PDA1 pyruvate dehydrogenase (acetyl-transferring) activity) [automatically integrated combinatorial: GO_REF:0000123]; step 2 (PDB1 pyruvate dehydrogenase (acetyl-transferring) activity) [automatically integrated combinatorial: GO_REF:0000123]

2. pyruvate dehydrogenase (acetyl-transferring) activity, enabled by PDB1 [automatically integrated combinatorial: GO_REF:0000123]
   Enzyme N6-(lipoyl)lysine + hydron + pyruvate => [Dihydrolipoyllysine-residue acetyltransferase] S-acetyldihydrolipoyllysine + carbon dioxide [GO_REF:0000123]
   occurs in: cytosol [GO_REF:0000123]
   part of: pyruvate decarboxylation to acetyl-CoA [GO_REF:0000123]
   provides input for step 4 (LAT1 dihydrolipoyllysine-residue acetyltransferase activity) [automatically integrated combinatorial: GO_REF:0000123]

3. pyruvate dehydrogenase (acetyl-transferring) activity, enabled by PDA1 [automatically integrated combinatorial: GO_REF:0000123]
   pyruvate + hydron + Enzyme N6-(lipoyl)lysine => carbon dioxide + [Dihydrolipoyllysine-residue acetyltransferase] S-acetyldihydrolipoyllysine [GO_REF:0000123]
   occurs in: cytosol [GO_REF:0000123]
   part of: pyruvate decarboxylation to acetyl-CoA [GO_REF:0000123]
   provides input for step 4 (LAT1 dihydrolipoyllysine-residue acetyltransferase activity) [automatically integrated combinatorial: GO_REF:0000123]

4. dihydrolipoyllysine-residue acetyltransferase activity, enabled by LAT1 [automatically integrated combinatorial: GO_REF:0000123]
   coenzyme A(4-) + [Dihydrolipoyllysine-residue acetyltransferase] S-acetyldihydrolipoyllysine => acetyl-CoA(4-) + Enzyme N6-(dihydrolipoyl)lysine [GO_REF:0000123]
   occurs in: cytosol [GO_REF:0000123]
   part of: pyruvate decarboxylation to acetyl-CoA [GO_REF:0000123]
   provides input for step 1 (LPD1 dihydrolipoyl dehydrogenase (NADH) activity) [automatically integrated combinatorial: GO_REF:0000123]